PLEKHG5: pathway-derived functional interactions
Reactome functional interaction network. Organism: Homo sapiens.

PLEKHG5 acts on [activation] CASP3.
PLEKHG5 acts on [catalysis] RAC1, RHOA, RHOB, RHOC.
PLEKHG5 is functionally linked, without direction, to [same complex, same reaction] CDK4.
PLEKHG5 is functionally linked, without direction, to [same complex, shared input] RND1, RND3, TNFSF12.
PLEKHG5 is functionally linked, without direction, to [same complex] CASP10, FADD, TRADD, TRAF2.